FGF-FGFR-RAS-ERK signaling pathway
KEGG network element N00019, Homo sapiens
Type: Reference

Definition:
FGF -> FGFR -> GRB2 -> SOS -> RAS -> RAF -> MEK -> ERK

Steps:
1. FGF (FGF1, FGF2, FGF3, FGF4, FGF5, FGF6, FGF7, FGF8, FGF9, FGF10, FGF16, FGF17, FGF18, FGF19, FGF20, FGF21, FGF22, FGF23) activates FGFR (FGFR1, FGFR2, FGFR3, FGFR4).
2. FGFR activates GRB2.
3. GRB2 activates SOS (SOS1, SOS2).
4. SOS activates RAS (HRAS, KRAS, NRAS).
5. RAS activates RAF (ARAF, BRAF, RAF1).
6. RAF activates MEK (MAP2K1, MAP2K2).
7. MEK activates ERK (MAPK1, MAPK3).

Genes:
- FGF1; fibroblast growth factor 1 (GeneID 2246)
- FGF2; fibroblast growth factor 2 (GeneID 2247)
- FGF3; fibroblast growth factor 3 (GeneID 2248)
- FGF4; fibroblast growth factor 4 (GeneID 2249)
- FGF5; fibroblast growth factor 5 (GeneID 2250)
- FGF6; fibroblast growth factor 6 (GeneID 2251)
- FGF7; fibroblast growth factor 7 (GeneID 2252)
- FGF8; fibroblast growth factor 8 (GeneID 2253)
- FGF9; fibroblast growth factor 9 (GeneID 2254)
- FGF10; fibroblast growth factor 10 (GeneID 2255)
- FGF16; fibroblast growth factor 16 (GeneID 8823)
- FGF17; fibroblast growth factor 17 (GeneID 8822)
- FGF18; fibroblast growth factor 18 (GeneID 8817)
- FGF19; fibroblast growth factor 19 (GeneID 9965)
- FGF20; fibroblast growth factor 20 (GeneID 26281)
- FGF21; fibroblast growth factor 21 (GeneID 26291)
- FGF22; fibroblast growth factor 22 (GeneID 27006)
- FGF23; fibroblast growth factor 23 (GeneID 8074)
- FGFR1; fibroblast growth factor receptor 1 (GeneID 2260)
- FGFR2; fibroblast growth factor receptor 2 (GeneID 2263)
- FGFR3; fibroblast growth factor receptor 3 (GeneID 2261)
- FGFR4; fibroblast growth factor receptor 4 (GeneID 2264)
- GRB2; growth factor receptor bound protein 2 (GeneID 2885)
- SOS1; SOS Ras/Rac guanine nucleotide exchange factor 1 (GeneID 6654)
- SOS2; SOS Ras/Rho guanine nucleotide exchange factor 2 (GeneID 6655)
- HRAS; HRas proto-oncogene, GTPase (GeneID 3265)
- KRAS; KRAS proto-oncogene, GTPase (GeneID 3845)
- NRAS; NRAS proto-oncogene, GTPase (GeneID 4893)
- ARAF; A-Raf proto-oncogene, serine/threonine kinase (GeneID 369)
- BRAF; B-Raf proto-oncogene, serine/threonine kinase (GeneID 673)
- RAF1; Raf-1 proto-oncogene, serine/threonine kinase (GeneID 5894)
- MAP2K1; mitogen-activated protein kinase kinase 1 (GeneID 5604)
- MAP2K2; mitogen-activated protein kinase kinase 2 (GeneID 5605)
- MAPK1; mitogen-activated protein kinase 1 (GeneID 5594)
- MAPK3; mitogen-activated protein kinase 3 (GeneID 5595)

Network maps:
- Gastric cancer (nt06261)
- Bladder cancer (nt06265)
- Breast cancer (nt06270)
- ERK signaling (cancer) (nt06210)

Pathways:
- MAPK signaling pathway (hsa04010)

References:
- Molina JR and Adjei AA. The Ras/Raf/MAPK pathway. J Thorac Oncol 1:7-9 (2006) PMID:17409820
- Goetz R and Mohammadi M. Exploring mechanisms of FGF signalling through the lens of structural biology. Nat Rev Mol Cell Biol 14:166-80 (2013) PMID:23403721
